Chitobiosyldiphosphodolichol (cpd12568) in ModelSEED biochemistry

formula C41H70N2O17P2, charge -2, mass 924.0

Synonyms: N,N'-Diacetylchitobiosyldiphosphodolichol; N,N'-diacetylchitobiosyl diphosphodolichol

KEGG C04537

Formed in:
- UDP-N-acetylglucosamine + N-Acetyl-D-glucosaminyldiphosphodolichol <=> UDP + H+ + Chitobiosyldiphosphodolichol (rxn06709, EC 2.4.1.141)
- UDP-N-acetylglucosamine + N-acetyl-alpha-D-glucosaminyl-diphosphodolichol <=> UDP + H+ + Chitobiosyldiphosphodolichol (rxn49541)
Consumed in:
- GDP-mannose + Chitobiosyldiphosphodolichol <=> GDP + H+ + alpha-D-Mannosylchitobiosyldiphosphodolichol (rxn06656, EC 2.4.1.-)
- GDP-mannose + Chitobiosyldiphosphodolichol <=> GDP + H+ + Man-beta1->4GlcNAc-beta1->4GlcNAc-PP-Dol (rxn06712, EC 2.4.1.142)
- GDP-mannose + Chitobiosyldiphosphodolichol <=> GDP + G00003 (rxn31286, EC 2.4.1.142)
- GDP-mannose + Chitobiosyldiphosphodolichol <=> GDP + H+ + beta-D-Man-(1->4)-beta-D-GlcNAc-(1->4)-alpha-D-GlcNAc-diphosphodolichol (rxn48865)